Causal activity model. Organism: Schizosaccharomyces pombe.

1. activity of mmc1 [no data found: GO_REF:0000015]
   occurs in: matrix side of mitochondrial inner membrane [PMID 38692277]
   part of: cristae formation [PMID 38692277]
   is constitutively upstream of step 7 (MICOS complex protein-membrane adaptor activity) [no data found: GO_REF:0000015]

2. activity of sto1 [no data found: GO_REF:0000015]
   occurs in: mitochondrial inner membrane [GO_REF:0000024]
   part of: mitochondrial membrane organization [GO_REF:0000024]
   is causally upstream of, positive effect (+) step 3 (phb1 activity) [no data found: GO_REF:0000015]

3. activity of phb1 [no data found: GO_REF:0000015]
   occurs in: mitochondrial inner membrane [GO_REF:0000024]
   part of: inner mitochondrial membrane organization [PMID 19221197]
   is causally upstream of, positive effect (+) step 4 (msp1 GTPase activity) [no data found: GO_REF:0000015]

4. GTPase activity, enabled by msp1 [author statement supported by traceable reference: PMID 9928955]
   occurs in: mitochondrial crista [GO_REF:0000024]
   part of: mitochondrial inner membrane fusion [PMID 19567474]
   is constitutively upstream of step 7 (MICOS complex protein-membrane adaptor activity) [author statement supported by traceable reference: PMID 9928955]

5. kinase activity, enabled by cqd2 [sequence orthology: GO_REF:0000024]
   occurs in: mitochondrial inner membrane [GO_REF:0000033]
   part of: mitochondrial membrane organization [GO_REF:0000111]
   is causally upstream of, positive effect (+) step 7 (MICOS complex protein-membrane adaptor activity) [sequence orthology: GO_REF:0000024]

6. kinase activity, enabled by cqd1 [match to sequence model: GO_REF:0000050]
   occurs in: mitochondrial membrane [GO_REF:0000036]
   part of: mitochondrial membrane organization [GO_REF:0000111]
   is causally upstream of, positive effect (+) step 7 (MICOS complex protein-membrane adaptor activity) [match to sequence model: GO_REF:0000050]

7. protein-membrane adaptor activity, enabled by MICOS complex (made of mic10, mic19, mic26, mic60) [author statement without traceable support: GO_REF:0000051]
   occurs in: mitochondrial crista junction [PMID 38692277]
   part of: cristae formation [PMID 38692277]
   is constitutively upstream of step 8 (mib1 activity) [author statement without traceable support: GO_REF:0000051]

8. activity of mib1 (part of MIB complex) [no data found: GO_REF:0000015]
   occurs in: mitochondrial inner membrane [GO_REF:0000111]
   part of: cristae formation [GO_REF:0000033]

Gene products: cqd1, cqd2, mib1, mic10, mic19, mic26, mic60, mmc1, msp1, phb1, sto1

Model: cristae formation (GO:0042407)
Assembly of MIB depends on MICOS and SAM